MNXR197824: L-arabinose aldose-ketose-isomerase

Reaction: L-arabinose (MNXM1369602) = beta-L-ribulofuranose (MNXM1371693)
Mass and charge balanced.
EC numbers: 5.3.1.4 (L-arabinose isomerase)

The same reaction in each source database:
- KEGG R01761 (L-arabinose aldose-ketose-isomerase): L-Arabinose <=> L-Ribulose
- ModelSEED rxn01292 (L-Arabinose aldose-ketose-isomerase; L-Arabinose ketol-isomerase; L-arabinose isomerase; R01761): L-Arabinose = L-Ribulose
- VMH ARAI: L-arabinose => L-Ribulose
